Curated chemical-gene interactions, Comparative Toxicogenomics Database
Organism: Macaca fascicularis

The compound results in increased expression of protein:
- APOA1, FGB (PMID 9869165)

The compound results in increased activity of protein:
- PPARA (PMID 9869165)

Compound: Clofibric Acid (MeSH D002995)
